HIPK1 (Homo sapiens): relations recorded in Comparative Toxicogenomics Database
Gene-to-gene relations here were derived automatically, often by joining two papers through a shared chemical. They need not mean that one gene acts on the other.

HIPK1 controls expression of BAX [PMID 36052886]; CCND1 [PMID 36052886]; IL6 [PMID 36052886]; TNF [PMID 36052886].
HIPK1 has its expression controlled by INS [PMID 28628672]; MIR335 [PMID 36052886]; ZNF644 [PMID 36052886].
HIPK1 has its state changed by AQP7 [PMID 11972053, 32406909]; AQP9 [PMID 11972053, 19341753, 32406909]; AS3MT [PMID 28537708, 32406909]; CTSL [PMID 23968587, 32406909]; GSTO1 [PMID 16930657, 32406909]; PNP [PMID 12928150, 19248796, 32406909]; SLCO1B1 [PMID 16479312, 32406909].
HIPK1 is affected by 17beta-estradiol [PMID 22574217, 23019147]; 2-palmitoylglycerol [PMID 37199045]; 3-isobutyl-1-methyl-7H-xanthine [PMID 28628672]; Arsenic [PMID 25304211]; Arsenic Trioxide [PMID 20458559]; CGP 52608 [PMID 28238834]; Delta(9)-tetrahydrocannabinol [PMID 16597638]; FR900359 [PMID 37730182]; all-trans-retinoic acid [PMID 15498508]; amphotericin B [PMID 28534445]; arsenite(3-) [PMID 22959463, 32406909]; benzo[a]pyrene [PMID 27901495]; benzo[a]pyrene diol epoxide I [PMID 20018196]; bisphenol A [PMID 31601247]; bisphenol F [PMID 28628672]; cobalt dichloride [PMID 19320972]; copper(II) sulfate [PMID 19549813]; coumarin [PMID 35688186]; coumestrol [PMID 19167446]; cyclosporin A [PMID 25562108]; dexamethasone [PMID 28628672]; fulvestrant [PMID 31601247]; gold molecular entity [PMID 34973136]; indometacin [PMID 28628672]; lipopolysaccharide [PMID 36052886].
HIPK1 is affected by methyl methanesulfonate [PMID 23649840]; motexafin gadolinium [PMID 16357179]; sodium arsenite [PMID 27884605]; sunitinib [PMID 31533062]; tamibarotene [PMID 15498508]; testosterone enanthate [PMID 17440010]; urethane [PMID 28818685]; valproic acid [PMID 19136453, 23179753, 29154799]; zinc acetate [PMID 16357179].
HIPK1 is in a complex with G3BP1; RORA.